Relations of Homo sapiens ANPEP in KEGG, through Pathway Commons
The pairs below are inferred automatically from reactions and complexes. Any citations are for those, not for the pair itself.

ANPEP catalyses a step that follows the step catalysed by GCAT; GLDC; GNMT.
ANPEP catalyses a step that precedes the step catalysed by CARS2; GARS1; GCAT; GNMT [PMID 10843803, 11810299, 12675513]; NFS1.